Model for translesion DNA synthesis

Organism: Plasmodium falciparum 3D7
Source: Malaria Parasite Metabolic Pathways (MPMP)

Category: Genetic Information Processing > Replication

Roles in the map and the genes that fill them:
- Elg1: PF3D7_0218000 (replication factor C subunit 2, putative)
- PCNA: PF3D7_1361900 (proliferating cell nuclear antigen 1)
- Pol d/e (EC 2.7.7.7): PF3D7_0308000 (DNA polymerase delta small subunit, putative); PF3D7_0630300 (DNA polymerase epsilon catalytic subunit A, putative); PF3D7_1017000 (DNA polymerase delta catalytic subunit)
- Polz (EC 2.7.7.7): PF3D7_1037000 (DNA polymerase zeta catalytic subunit, putative)
- Rad18: PF3D7_1012000 (ring zinc finger protein, putative)
- Rad6 (EC 2.3.2.23): PF3D7_0812600 (ubiquitin-conjugating enzyme E2, putative)
- RPA: PF3D7_0409600 (replication protein A1, large subunit); PF3D7_0904800 (replication protein A1, small fragment)
- ubiquitin: PF3D7_0815700 (apicoplast ubiquitin-like protein aubl); PF3D7_1237800 (ubiquitin-like modifier HUB1, putative); PF3D7_1365900 (ubiquitin-60S ribosomal protein L40)
- USP1 (EC 3.4.19.12): PF3D7_0104300 (ubiquitin carboxyl-terminal hydrolase 1, putative)
